MNXR197280: reaction in the MetaNetX namespace

Reaction: sphing-4-enine + hexanoate = N-(hexanoyl)sphing-4-enine + H2O
Mass and charge balanced.

The same reaction in each source database:
- Rhea 41295: N-(hexanoyl)sphing-4-enine + H2O = hexanoate + sphing-4-enine
